Organism: Homo sapiens

Regulation collected from pathway and interaction resources:
- AR (Androgen receptor) regulates transcription of [this gene product] [HTRIdb; PMID 20610535]

Intercellular roles and location: intracellular

Target: HOGA1
Identifier: Q86XE5
Protein name: 4-hydroxy-2-oxoglutarate aldolase, mitochondrial